Ursolic Acid
Mus musculus, Comparative Toxicogenomics Database, MeSH D000097245

Ursolic Acid results in decreased expression of protein:
- Nos2, Tnf, Vegfa (PMID 24051192)
- Il6 (PMID 20869956)

Ursolic Acid results in increased expression of protein:
- Bax, Casp3 (PMID 24051192)
- Lep (PMID 20869956)

Ursolic Acid results in increased activity of protein:
- Casp3, Casp7 (PMID 19329757)
- Cat (PMID 24051192)

Interactions in context:
- Ursolic Acid inhibits the reaction [Carbon Tetrachloride results in increased expression of ACTA2 mRNA] (PMID 39500482)
- Ursolic Acid inhibits the reaction [Carbon Tetrachloride results in increased expression of ACTA2 protein] (PMID 39500482)
- Ursolic Acid inhibits the reaction [[Methionine deficiency co-treated with Choline deficiency] results in increased expression of ACTA2 mRNA] (PMID 39500482)
- Ursolic Acid inhibits the reaction [[Methionine deficiency co-treated with Choline deficiency] results in increased expression of ACTA2 protein] (PMID 39500482)
- Ursolic Acid inhibits the reaction [[IFNG protein co-treated with Lipopolysaccharides] results in decreased expression of ARG1 mRNA] (PMID 37019307)
- 2-chloro-5-nitrobenzanilide inhibits the reaction [Ursolic Acid inhibits the reaction [[IFNG protein co-treated with Lipopolysaccharides] results in increased expression of CD86 mRNA]] (PMID 37019307)
- Ursolic Acid inhibits the reaction [[IFNG protein co-treated with Lipopolysaccharides] results in increased expression of CD86 mRNA] (PMID 37019307)
- 2-chloro-5-nitrobenzanilide promotes the reaction [Ursolic Acid inhibits the reaction [[IFNG protein co-treated with Lipopolysaccharides] results in decreased expression of CHIL3 mRNA]] (PMID 37019307)
- Ursolic Acid inhibits the reaction [[IFNG protein co-treated with Lipopolysaccharides] results in decreased expression of CHIL3 mRNA] (PMID 37019307)
- Ursolic Acid inhibits the reaction [Carbon Tetrachloride results in increased expression of COL1A1 mRNA] (PMID 39500482)
- Ursolic Acid inhibits the reaction [Carbon Tetrachloride results in increased expression of COL1A1 protein] (PMID 39500482)
- Ursolic Acid inhibits the reaction [[Methionine deficiency co-treated with Choline deficiency] results in increased expression of COL1A1 mRNA] (PMID 39500482)
- Ursolic Acid inhibits the reaction [[Methionine deficiency co-treated with Choline deficiency] results in increased expression of COL1A1 protein] (PMID 39500482)
- Ursolic Acid inhibits the reaction [Tetradecanoylphorbol Acetate results in increased expression of CXCL2 mRNA] (PMID 26513295)
- Ursolic Acid inhibits the reaction [Carbon Tetrachloride results in increased expression of CYBB mRNA] (PMID 39500482)
- Ursolic Acid inhibits the reaction [Carbon Tetrachloride results in increased expression of CYBB protein] (PMID 39500482)
- Ursolic Acid inhibits the reaction [[Methionine deficiency co-treated with Choline deficiency] results in increased expression of CYBB mRNA] (PMID 39500482)
- Ursolic Acid inhibits the reaction [[Methionine deficiency co-treated with Choline deficiency] results in increased expression of CYBB protein] (PMID 39500482)
- Ursolic Acid inhibits the reaction [Paclitaxel results in increased expression of DDIT3 mRNA] (PMID 38437959)
- Ursolic Acid inhibits the reaction [Choline results in increased expression of EDN1 protein] (PMID 27567547)
- Resveratrol promotes the reaction [Ursolic Acid inhibits the reaction [Tetradecanoylphorbol Acetate results in increased expression of EGFR]] (PMID 26100520)
- Ursolic Acid inhibits the reaction [Tetradecanoylphorbol Acetate results in increased expression of EGFR] (PMID 26100520)
- Ursolic Acid promotes the reaction [Resveratrol inhibits the reaction [Tetradecanoylphorbol Acetate results in increased expression of EGFR]] (PMID 26100520)
- Ursolic Acid inhibits the reaction [[IFNG protein co-treated with Lipopolysaccharides] results in increased expression of FCGR2B mRNA] (PMID 37019307)
- Ursolic Acid inhibits the reaction [[IFNG protein co-treated with Lipopolysaccharides] results in increased expression of FCGR3 mRNA] (PMID 37019307)
- Ursolic Acid inhibits the reaction [Carbon Tetrachloride results in increased expression of GPT protein] (PMID 39500482)
- Ursolic Acid inhibits the reaction [Choline results in increased activity of GPT protein] (PMID 27567547)
- Ursolic Acid inhibits the reaction [[Methionine deficiency co-treated with Choline deficiency] results in increased expression of GPT protein] (PMID 39500482)
- 2-chloro-5-nitrobenzanilide inhibits the reaction [Ursolic Acid inhibits the reaction [[IFNG protein co-treated with Lipopolysaccharides] results in decreased expression of PPARG protein]] (PMID 37019307)
- 2-chloro-5-nitrobenzanilide inhibits the reaction [Ursolic Acid inhibits the reaction [[IFNG protein co-treated with Lipopolysaccharides] results in increased expression of MMP2 mRNA]] (PMID 37019307)
- 2-chloro-5-nitrobenzanilide inhibits the reaction [Ursolic Acid inhibits the reaction [[IFNG protein co-treated with Lipopolysaccharides] results in increased expression of MMP2 protein]] (PMID 37019307)
- 2-chloro-5-nitrobenzanilide inhibits the reaction [Ursolic Acid inhibits the reaction [[IFNG protein co-treated with Lipopolysaccharides] results in increased expression of MMP9 mRNA]] (PMID 37019307)
- 2-chloro-5-nitrobenzanilide inhibits the reaction [Ursolic Acid inhibits the reaction [[IFNG protein co-treated with Lipopolysaccharides] results in increased expression of MMP9 protein]] (PMID 37019307)
- 2-chloro-5-nitrobenzanilide promotes the reaction [Ursolic Acid inhibits the reaction [[IFNG protein co-treated with Lipopolysaccharides] results in decreased expression of TIMP1 mRNA]] (PMID 37019307)
- 2-chloro-5-nitrobenzanilide promotes the reaction [Ursolic Acid inhibits the reaction [[IFNG protein co-treated with Lipopolysaccharides] results in decreased expression of TIMP1 protein]] (PMID 37019307)
- [Ursolic Acid co-treated with IFNG protein co-treated with Lipopolysaccharides] results in increased expression of MRC1 mRNA (PMID 37019307)
- Ursolic Acid inhibits the reaction [[IFNG protein co-treated with Lipopolysaccharides] results in decreased expression of PPARG protein] (PMID 37019307)
- Ursolic Acid inhibits the reaction [[IFNG protein co-treated with Lipopolysaccharides] results in decreased expression of TIMP1 mRNA] (PMID 37019307)
- Ursolic Acid inhibits the reaction [[IFNG protein co-treated with Lipopolysaccharides] results in decreased expression of TIMP1 protein] (PMID 37019307)
- Ursolic Acid inhibits the reaction [[IFNG protein co-treated with Lipopolysaccharides] results in increased expression of MMP2 mRNA] (PMID 37019307)
- Ursolic Acid inhibits the reaction [[IFNG protein co-treated with Lipopolysaccharides] results in increased expression of MMP2 protein] (PMID 37019307)
- Ursolic Acid inhibits the reaction [[IFNG protein co-treated with Lipopolysaccharides] results in increased expression of MMP9 mRNA] (PMID 37019307)
- Ursolic Acid inhibits the reaction [[IFNG protein co-treated with Lipopolysaccharides] results in increased expression of MMP9 protein] (PMID 37019307)
- [Glucaric Acid co-treated with Ursolic Acid] inhibits the reaction [[Tetradecanoylphorbol Acetate co-treated with 9,10-Dimethyl-1,2-benzanthracene] results in increased expression of IL6 mRNA] (PMID 23835587)
- Ursolic Acid inhibits the reaction [[Tetradecanoylphorbol Acetate co-treated with 9,10-Dimethyl-1,2-benzanthracene] results in increased expression of IL6 mRNA] (PMID 23835587)
- [Glucaric Acid co-treated with Ursolic Acid] inhibits the reaction [[Tetradecanoylphorbol Acetate co-treated with 9,10-Dimethyl-1,2-benzanthracene] results in increased expression of JUN protein] (PMID 23835587)
- Resveratrol promotes the reaction [Ursolic Acid inhibits the reaction [Tetradecanoylphorbol Acetate results in increased expression of JUN]] (PMID 26100520)
- Ursolic Acid inhibits the reaction [[Tetradecanoylphorbol Acetate co-treated with 9,10-Dimethyl-1,2-benzanthracene] results in increased expression of JUN protein] (PMID 23835587)
- Ursolic Acid inhibits the reaction [Tetradecanoylphorbol Acetate results in increased expression of JUN] (PMID 26100520)
- Ursolic Acid promotes the reaction [Resveratrol inhibits the reaction [Tetradecanoylphorbol Acetate results in increased expression of JUN]] (PMID 26100520)
- [Ursolic Acid co-treated with Glucaric Acid] inhibits the reaction [[Tetradecanoylphorbol Acetate co-treated with 9,10-Dimethyl-1,2-benzanthracene] results in increased expression of NFKB1 protein] (PMID 23835587)
- Ursolic Acid inhibits the reaction [Carbon Tetrachloride results in increased expression of NLRP3 mRNA] (PMID 39500482)
- Ursolic Acid inhibits the reaction [Carbon Tetrachloride results in increased expression of NLRP3 protein] (PMID 39500482)
- Ursolic Acid inhibits the reaction [[Methionine deficiency co-treated with Choline deficiency] results in increased expression of NLRP3 mRNA] (PMID 39500482)
- Ursolic Acid inhibits the reaction [[Methionine deficiency co-treated with Choline deficiency] results in increased expression of NLRP3 protein] (PMID 39500482)
- Ursolic Acid inhibits the reaction [Lipopolysaccharides results in increased expression of NOS2 protein] (PMID 25753845)
- Ursolic Acid inhibits the reaction [Choline results in increased expression of NOS3 protein] (PMID 27567547)
- Resveratrol promotes the reaction [Ursolic Acid inhibits the reaction [Tetradecanoylphorbol Acetate results in increased expression of PTGS2]] (PMID 26100520)
- [Ursolic Acid co-treated with Glucaric Acid] inhibits the reaction [[Tetradecanoylphorbol Acetate co-treated with 9,10-Dimethyl-1,2-benzanthracene] results in increased expression of PTGS2 mRNA] (PMID 23835587)
- Ursolic Acid inhibits the reaction [Lipopolysaccharides results in increased expression of PTGS2 protein] (PMID 25753845)
- Ursolic Acid inhibits the reaction [[Tetradecanoylphorbol Acetate co-treated with 9,10-Dimethyl-1,2-benzanthracene] results in increased expression of PTGS2 mRNA] (PMID 23835587)
- Ursolic Acid inhibits the reaction [Tetradecanoylphorbol Acetate results in increased expression of PTGS2] (PMID 26100520)
- Ursolic Acid inhibits the reaction [Tetradecanoylphorbol Acetate results in increased expression of PTGS2 mRNA] (PMID 26513295)
- Ursolic Acid inhibits the reaction [Tetradecanoylphorbol Acetate results in increased expression of PTGS2 protein] (PMID 26513295)
- Ursolic Acid promotes the reaction [Resveratrol inhibits the reaction [Tetradecanoylphorbol Acetate results in increased expression of PTGS2]] (PMID 26100520)
- Resveratrol promotes the reaction [Ursolic Acid inhibits the reaction [Tetradecanoylphorbol Acetate results in increased expression of SRC]] (PMID 26100520)
- Ursolic Acid inhibits the reaction [Tetradecanoylphorbol Acetate results in increased expression of SRC] (PMID 26100520)
- Ursolic Acid promotes the reaction [Resveratrol inhibits the reaction [Tetradecanoylphorbol Acetate results in increased expression of SRC]] (PMID 26100520)
- Resveratrol promotes the reaction [Ursolic Acid inhibits the reaction [Tetradecanoylphorbol Acetate results in increased expression of STAT3]] (PMID 26100520)
- Ursolic Acid inhibits the reaction [Tetradecanoylphorbol Acetate results in increased expression of STAT3] (PMID 26100520)
- Ursolic Acid promotes the reaction [Resveratrol inhibits the reaction [Tetradecanoylphorbol Acetate results in increased expression of STAT3]] (PMID 26100520)
- Ursolic Acid inhibits the reaction [Carbon Tetrachloride results in increased expression of TIMP1 mRNA] (PMID 39500482)
- Ursolic Acid inhibits the reaction [Carbon Tetrachloride results in increased expression of TIMP1 protein] (PMID 39500482)
- Ursolic Acid inhibits the reaction [[Methionine deficiency co-treated with Choline deficiency] results in increased expression of TIMP1 mRNA] (PMID 39500482)
- Ursolic Acid inhibits the reaction [[Methionine deficiency co-treated with Choline deficiency] results in increased expression of TIMP1 protein] (PMID 39500482)

Effects on cell and tissue processes:
- Ursolic Acid results in decreased angiogenesis, in Peritoneum (PMID 24051192)
- Ursolic Acid results in increased apoptotic process (PMID 24051192)
- Ursolic Acid results in increased apoptotic process, in Skin, Fibroblasts, Cell Line, Tumor (PMID 28868958)
- Ursolic Acid inhibits the reaction [Paclitaxel results in decreased axon development], in Sciatic Nerve, Axons (PMID 38437959)
- Ursolic Acid results in decreased cell cycle phase transition, in Skin, Fibroblasts, Cell Line, Tumor (PMID 28868958)
- Resveratrol promotes the reaction [Ursolic Acid inhibits the reaction [Tetradecanoylphorbol Acetate results in increased cell population proliferation]], in Skin (PMID 26100520)
- Ursolic Acid inhibits the reaction [Tetradecanoylphorbol Acetate results in increased cell population proliferation], in Epidermis (PMID 26513295)
- Ursolic Acid inhibits the reaction [Tetradecanoylphorbol Acetate results in increased cell population proliferation], in Skin (PMID 26100520)
- Ursolic Acid promotes the reaction [Resveratrol inhibits the reaction [Tetradecanoylphorbol Acetate results in increased cell population proliferation]], in Skin (PMID 26100520)
- 2-chloro-5-nitrobenzanilide inhibits the reaction [Ursolic Acid inhibits the reaction [[IFNG protein co-treated with Lipopolysaccharides] results in decreased cell projection]], in Microglia, Cell Line (PMID 37019307)
- Ursolic Acid inhibits the reaction [[IFNG protein co-treated with Lipopolysaccharides] results in decreased cell projection], in Microglia, Cell Line (PMID 37019307)
- Ursolic Acid results in decreased cellular metabolic process, in Breast, Cell Line, Tumor (PMID 38437959)
- Ursolic Acid inhibits the reaction [Choline results in increased cholesterol biosynthetic process], in Serum (PMID 27567547)
- Ursolic Acid inhibits the reaction [Carbon Tetrachloride results in increased collagen fibril organization], in Liver (PMID 39500482)
- Ursolic Acid inhibits the reaction [[Methionine deficiency co-treated with Choline deficiency] results in increased collagen fibril organization], in Liver (PMID 39500482)
- Ursolic Acid promotes the reaction [INS protein results in increased establishment of protein localization to plasma membrane], in 3T3-L1 Cells (PMID 30591588)
- Ursolic Acid promotes the reaction [[INS protein results in increased establishment of protein localization to plasma membrane] which affects the localization of SLC2A4 protein], in 3T3-L1 Cells (PMID 30591588)
- Ursolic Acid results in increased glutathione biosynthetic process (PMID 24051192)
- Ursolic Acid inhibits the reaction [Choline results in decreased glutathione peroxidase activity], in Liver (PMID 27567547)
- Ursolic Acid affects the reaction [[Methionine deficiency co-treated with Choline deficiency] affects host-mediated regulation of intestinal microbiota composition], in Intestines (PMID 39500482)
- [Glucaric Acid co-treated with Ursolic Acid] inhibits the reaction [[Tetradecanoylphorbol Acetate co-treated with 9,10-Dimethyl-1,2-benzanthracene] affects inflammatory response], in Skin (PMID 23835587)
- Ursolic Acid inhibits the reaction [[Tetradecanoylphorbol Acetate co-treated with 9,10-Dimethyl-1,2-benzanthracene] affects inflammatory response], in Skin (PMID 23835587)
- Ursolic Acid inhibits the reaction [Choline results in increased L-aspartate:2-oxoglutarate aminotransferase activity], in Serum (PMID 27567547)
- Ursolic Acid inhibits the reaction [Tetradecanoylphorbol Acetate results in increased leukocyte migration involved in inflammatory response], in Dermis, T-Lymphocytes (PMID 26513295)
- Ursolic Acid inhibits the reaction [Choline results in increased lipid catabolic process], in Liver (PMID 27567547)
- 2-chloro-5-nitrobenzanilide inhibits the reaction [Ursolic Acid inhibits the reaction [Paclitaxel results in decreased neuronal signal transduction]], in Sciatic Nerve (PMID 38437959)
- Ursolic Acid inhibits the reaction [Paclitaxel results in decreased neuronal signal transduction], in Sciatic Nerve (PMID 38437959)
- 2-chloro-5-nitrobenzanilide inhibits the reaction [Ursolic Acid inhibits the reaction [Paclitaxel results in decreased neuron projection]], in Foot, Nerve Fibers (PMID 38437959)
- Ursolic Acid inhibits the reaction [Paclitaxel results in decreased neuron projection], in Foot, Nerve Fibers (PMID 38437959)
- Ursolic Acid inhibits the reaction [Choline results in decreased nitric oxide biosynthetic process], in Serum (PMID 27567547)
- [Ursolic Acid co-treated with Glucaric Acid] inhibits the reaction [[Tetradecanoylphorbol Acetate co-treated with 9,10-Dimethyl-1,2-benzanthracene] affects positive regulation of cell population proliferation], in Epidermis, Keratinocytes (PMID 23835587)
- Ursolic Acid inhibits the reaction [[Tetradecanoylphorbol Acetate co-treated with 9,10-Dimethyl-1,2-benzanthracene] affects positive regulation of cell population proliferation], in Epidermis, Keratinocytes (PMID 23835587)
- Ursolic Acid inhibits the reaction [[Lipopolysaccharides results in increased positive regulation of reactive oxygen species biosynthetic process] which results in increased abundance of Reactive Oxygen Species], in RAW 264.7 Cells (PMID 25753845)
- Ursolic Acid inhibits the reaction [[Lipopolysaccharides results in increased prostaglandin production involved in inflammatory response] which results in increased abundance of Dinoprostone], in RAW 264.7 Cells (PMID 25753845)
- Ursolic Acid affects the reaction [Choline affects prostanoid metabolic process], in Serum (PMID 27567547)
- 2-chloro-5-nitrobenzanilide inhibits the reaction [Ursolic Acid inhibits the reaction [Paclitaxel results in increased response to heat]], in Foot (PMID 38437959)
- Ursolic Acid inhibits the reaction [Paclitaxel results in increased response to heat], in Foot (PMID 38437959)
- 2-chloro-5-nitrobenzanilide inhibits the reaction [Ursolic Acid inhibits the reaction [Paclitaxel results in increased response to pain]], in Foot (PMID 38437959)
- Ursolic Acid inhibits the reaction [Paclitaxel results in increased response to pain], in Foot (PMID 38437959)
- Ursolic Acid inhibits the reaction [Choline results in decreased superoxide dismutase activity], in Liver (PMID 27567547)
- Ursolic Acid results in increased superoxide dismutase activity (PMID 24051192)
- Ursolic Acid inhibits the reaction [Choline results in increased triglyceride biosynthetic process], in Serum (PMID 27567547)
